Pathway: UMP biosynthesis via de novo pathway
Organism: Geotalea daltonii (strain DSM 22248 / JCM 15807 / FRC-32) (Geobacter daltonii)

Class: Pyrimidine metabolism

Sub-pathway: (S)-dihydroorotate from bicarbonate
Step 2 of 3: Aspartate carbamoyltransferase catalytic subunit, gene pyrB (Geob_3264), UniProt B9M4S3, EC 2.1.3.2
  carbamoyl phosphate + L-aspartate = N-carbamoyl-L-aspartate + phosphate + H(+) [RHEA:20013]
  Function: Catalyzes the condensation of carbamoyl phosphate and aspartate to form carbamoyl aspartate and inorganic phosphate, the committed step in the de novo pyrimidine nucleotide biosynthesis pathway.
  Evidence for the pathway: by sequence model
Step 3 of 3: Dihydroorotase, gene pyrC (Geob_3265), UniProt B9M4S4, EC 3.5.2.3
  (S)-dihydroorotate + H2O = N-carbamoyl-L-aspartate + H(+) [RHEA:24296]
  Cofactors: Zn(2+)
  Evidence for the pathway: by sequence model

Sub-pathway: orotate from (S)-dihydroorotate (NAD(+) route)
Step 1 of 1: Dihydroorotate dehydrogenase B (NAD(+)), catalytic subunit, gene pyrD (Geob_2780), UniProt B9M211, EC 1.3.1.14
  (S)-dihydroorotate + NAD(+) = orotate + NADH + H(+) [RHEA:13513]
  Cofactors: FMN
  Location: Cytoplasm

Sub-pathway: UMP from orotate
Step 2 of 2: Orotidine 5'-phosphate decarboxylase, gene pyrF (Geob_2402), UniProt B9LZK2, EC 4.1.1.23
  orotidine 5'-phosphate + H(+) = UMP + CO2 [RHEA:11596]
  Evidence for the pathway: by sequence model
